# Sh3kbp1-Cblb-Pdgfrb complex

Organism: Mus musculus
Source: CORUM
Cell line: NIH 3T3 cells
Purification: anti tag coimmunoprecipitation
Reference: PMID 12177062

Growth factor stimulation led to a complex formation between endogenous Sh3kbp1, Cbl-b and EGF or PDGF receptors in several cell lines. The results suggested that Sh3kbp1 binding to Cbl-b is important for receptor internalization, although it has no effect on Cbl-b-induced receptor ubiquitination.

Subunits (3):
- Cblb (Cbl proto-oncogene b): E3 ubiquitin-protein ligase CBL-B 
- Pdgfrb (platelet derived growth factor receptor, beta polypeptide): Platelet-derived growth factor receptor beta 
- Sh3kbp1 (SH3-domain kinase binding protein 1): SH3 domain-containing kinase-binding protein 1

Functions: receptor-mediated endocytosis; transmembrane receptor protein tyrosine kinase signaling pathway
